MNXR121919: myo-inositol-pentakisphosphate phosphohydrolase

Reaction: 1D-myo-inositol 1,2,4,5,6-pentakisphosphate + H2O = 1D-myo-inositol 1,2,5,6-tetrakisphosphate + phosphate
Mass and charge balanced.
EC numbers: 3.1.3.62 (multiple inositol-polyphosphate phosphatase)

The same reaction in each source database:
- KEGG R13243 (myo-inositol-pentakisphosphate phosphohydrolase): D-myo-Inositol 1,2,4,5,6-pentakisphosphate + H2O <=> 1D-myo-Inositol 1,2,5,6-tetrakisphosphate + Orthophosphate
- MetaCyc RXN-7243: D-myo-inositol (1,2,4,5,6)-pentakisphosphate + H2O => D-myo-inositol (1,2,5,6) tetrakisphosphate + phosphate
- Rhea 77115: 1D-myo-inositol 1,2,4,5,6-pentakisphosphate + H2O = 1D-myo-inositol 1,2,5,6-tetrakisphosphate + phosphate
- ModelSEED rxn24267 (RXN-7243.c): H2O + Inositol 1,2,4,5,6-pentakisphosphate = Phosphate + 1D-myo-inositol (1,2,5,6) tetrakisphosphate
- ModelSEED rxn30888 (RXN-7243; reac_914): H2O + Inositol 1,2,4,5,6-pentakisphosphate = Phosphate + 1D-myo-inositol (1,2,5,6) tetrakisphosphate
